Pathway figure: B2-Adrenergic receptor agonism as a therapeutic strategy for kidney disease
Paper: β2-Adrenergic receptor agonism as a therapeutic strategy for kidney disease. Ali Kamiar, et al. Am J Physiol Regul Integr Comp Physiol. 2021 May 1;320(5):R575-R587. PMC8163614, F1
Candidate Homo sapiens genes, from OCR of the figure and alias matching: MICE, AR, MFN2, MFN1

Caption: Role of β2 adrenergic receptor (β2AR) signaling in mitochondrial biogenesis. β2AR stimulation by formoterol leads to mitochondrial biogenesis via a myriad of pathways demonstrated in several animal models and primary renal cells (left). This is also achieved downstream in the β2-adrenergic signaling pathway by the adenylate cyclase activator, forskolin as demonstrated (right). ADR: adriamycin; cGMP, guanosine 3′,5′-cyclic monophosphate; CREB, cAMP response element-binding protein; Drp-1, dynamin-related protein 1; ETC, electron transport chain; IR, ischemia reperfusion; KIM-1, kidney injury molecule-1; Mfn1, mitofusin 1; mtDNA #, mitochondrial DNA copy number; OCR, oxygen consumption rate; PAN, puromycin-aminonucleoside; PGC1-α, peroxisome proliferator-activated receptor γ coactivator 1-α; PI3K, phosphatidylinositol 3′-kinase; PKA, protein kinase A; PKG, protein kinase G; RPTCs, renal proximal tubular cells; sGC, soluble guanylyl cyclase.
